ULK4 (Homo sapiens): relations recorded in Comparative Toxicogenomics Database
Pathway Commons computed the links between genes from records about chemicals. Many just mean that two genes share a chemical or a treatment in the cited papers.

ULK4 has its expression controlled by NOG [PMID 27188386].
ULK4 is affected by 4,4'-sulfonyldiphenol [PMID 27685785, 30951980]; Aflatoxin B2 alpha [PMID 30157460]; O-methyleugenol [PMID 32234424]; aflatoxin B1 [PMID 27153756, 30157460]; all-trans-retinoic acid [PMID 33167477]; aristolochic acid A [PMID 33212167]; benzo[a]pyrene [PMID 21871943, 27901495, 30157460]; benzo[e]pyrene [PMID 30157460]; bisphenol A [PMID 31715268, 35598803]; cisplatin [PMID 27392435]; dorsomorphin [PMID 27188386]; doxorubicin [PMID 29803840]; ethyl methanesulfonate [PMID 23649840]; irinotecan [PMID 18927307]; isotretinoin [PMID 20436886]; lead(0) [PMID 19921347]; methapyrilene [PMID 30157460]; methyl methanesulfonate [PMID 23649840]; nickel atom [PMID 24768652, 25583101]; ozone [PMID 35430440]; phenylmercury acetate [PMID 26272509, 27188386]; progesterone [PMID 19690047, 20864642]; sodium arsenite [PMID 21457566, 22714537]; sodium dodecyl sulfate [PMID 31734321]; sunitinib [PMID 31533062].
ULK4 is affected by urethane [PMID 28818685]; valproic acid [PMID 28001369].